L-threonine biosynthesis in Pectobacterium carotovorum subsp. carotovorum (strain PC1)

Class: Amino-acid biosynthesis

Sub-pathway: L-threonine from L-aspartate
Step 4 of 5: Homoserine kinase, gene thrB (PC1_3667), UniProt C6DF18, EC 2.7.1.39
  L-homoserine + ATP = O-phospho-L-homoserine + ADP + H(+) [RHEA:13985]
  Location: Cytoplasm
  Evidence for the pathway: by sequence model
